Different pathways of myostatin signalling
The role of myostatin in muscle wasting: an overview. Yulia Elkina, et al. J Cachexia Sarcopenia Muscle. 2011 Sep;2(3):143-151. PMC3177043, F2

Different pathways of myostatin signalling. → The activation of the process, -| the inhibition of the process, -- -- the presence of intermediate steps either unknown or omitted in the figure. 1 Canonical pathway of Smad activation. Myostatin binds to ActRIIB and induces its assembly with activin type I receptor. Subsequent phosphorylation of Smad2/3 leads to its binding with Smad4 and translocation of the complex to the nucleus where it blocks the transcription of genes responsible for the myogenesis. Smad6 and Smad7 compete for the binding with activin type I receptor. Smad7 can also prevent the formation of the Smad 2/3 and Smad4 complex. 2 MAPK activation. The activation of MAPKs is mediated via myostatin using different pathways: TAK-1/MAPKK for p38 MAPK or Ras/Raf/MEK1 for ERK1/2. It leads to the blockade of genes responsible for myogenesis. 3 Inhibition of Akt signalling. Akt phosphorylation occurs in the response to insulin and IGF-1. In normal case, active Akt induces mTOR signal leading to the protein synthesis; at the same time, it inhibits FoxO by phosphorylation. In the pathological conditions, dephosphorylated Akt does not inhibit FoxO. It leads to the accumulation of FoxO in the nucleus where it binds to the DNA and induces the transcription of E3 ubiquitin ligases MURF-1 and Atrogin-1. Smad3 and Smad4 possibly participate in FoxO signalling (adapted from [, , , ])

Possible Homo sapiens genes, matched automatically to the figure's text: IGF1, MTOR, GSK3B, CCND1
